Ortholog: 6-phosphogluconate dehydrogenase
KEGG ortholog K00033
Symbol: PGD, gnd, gntZ
EC: 1.1.1.44, 1.1.1.343

Reactions catalysed:
  6-Phospho-D-gluconate + NADP+ <=> D-Ribulose 5-phosphate + CO2 + NADPH + H+ (R01528)
  6-Phospho-D-gluconate + NAD+ <=> D-Ribulose 5-phosphate + CO2 + NADH + H+ (R10221)

Pathways:
  Pentose phosphate pathway (map00030)
  Glutathione metabolism (map00480)
  Metabolic pathways (map01100)
  Biosynthesis of secondary metabolites (map01110)
  Microbial metabolism in diverse environments (map01120)
  Carbon metabolism (map01200)

Modules:
  Pentose phosphate pathway (Pentose phosphate cycle) (M00004)
  Pentose phosphate pathway, oxidative phase, glucose-6P => ribulose-5P (M00006)

Functional classification:
  Enzymes > 1. Oxidoreductases > 1.1  Acting on the CH-OH group of donors > 1.1.1  With NAD+ or NADP+ as acceptor > 1.1.1.44  phosphogluconate dehydrogenase (NADP+-dependent, decarboxylating)
  Enzymes > 1. Oxidoreductases > 1.1  Acting on the CH-OH group of donors > 1.1.1  With NAD+ or NADP+ as acceptor > 1.1.1.343  phosphogluconate dehydrogenase (NAD+-dependent, decarboxylating)

Genes in model organisms:
  Homo sapiens (human): PGD
  Mus musculus (house mouse): Pgd
  Drosophila melanogaster (fruit fly): Pgd
  Caenorhabditis elegans (nematode): T25B9.9
  Saccharomyces cerevisiae (budding yeast): GND2, GND1
  Arabidopsis thaliana (thale cress): AT1G64190, AT3G02360, AT5G41670
  Escherichia coli K-12 MG1655: gnd
  Bacillus subtilis subsp. subtilis 168: yqjI, yqeC, gntZ
  Rattus norvegicus (rat): Pgd
  Danio rerio (zebrafish): pgd
  Schizosaccharomyces pombe (fission yeast): gnd1
  Oryza sativa japonica (Japanese rice): G6PGH1, 6PGDH2
  Mycobacterium tuberculosis H37Rv: gnd2, gnd1
  Synechocystis sp. PCC 6803: gnd

Cross-references:
  COG: COG0362 COG1023
  GO: 0004616

References:
  Zamboni N et al. The Bacillus subtilis yqjI gene encodes the NADP+-dependent 6-P-gluconate dehydrogenase in the pentose phosphate pathway. J Bacteriol 186:4528-34 (2004) doi:10.1128/JB.186.14.4528-4534.2004
  Pickl A and Schonheit P. The oxidative pentose phosphate pathway in the haloarchaeon Haloferax volcanii involves a novel type of glucose-6-phosphate dehydrogenase - The archaeal Zwischenferment. FEBS Lett 589:1105-11 (2015) doi:10.1016/j.febslet.2015.03.026
